Organism: Prochlorococcus marinus (strain MIT 9215)

Member: Glycerol-3-phosphate acyltransferase, gene plsY (P9215_15561), UniProt A8G6D8, EC 2.3.1.275
  an acyl phosphate + sn-glycerol 3-phosphate = a 1-acyl-sn-glycero-3-phosphate + phosphate [RHEA:34075]
  Location: Cell inner membrane; Multi-pass membrane protein
  Evidence for the pathway: by sequence model

Pathway: phospholipid metabolism (lipid metabolism) in Prochlorococcus marinus (strain MIT 9215).
